MNXR204234: reaction in the MetaNetX namespace

Reaction: adenosine 3',5'-bisphosphate (MNXM1103458) + menaquinone-8 (MNXM1370054) + 2 H(+) (MNXM1) + sulfite (MNXM726339) = 3'-phosphoadenylyl sulfate (MNXM1104555) + menaquinol-8 (MNXM1368770)
Mass and charge balanced.
Compounds:
- adenosine 3',5'-bisphosphate (MNXM1103458; chebi:58343), C10H11N5O10P2, charge -4, SMILES NC1=NC=NC2=C1N=CN2[C@@H]1O[C@H](COP(=O)([O-])[O-])[C@@H](OP(=O)([O-])[O-])[C@H]1O
- menaquinone-8 (MNXM1370054; chebi:44027), C51H72O2, charge 0, SMILES CC(C)=CCC/C(C)=C/CC/C(C)=C/CC/C(C)=C/CC/C(C)=C/CC/C(C)=C/CC/C(C)=C/CC/C(C)=C/CC1=C(C)C(=O)C2=C(C=CC=C2)C1=O
- H(+) (MNXM1; mnx:PROTON), H, charge 1, SMILES [H+]
- sulfite (MNXM726339; chebi:17359), O3S, charge -2, SMILES O=S([O-])[O-]
- 3'-phosphoadenylyl sulfate (MNXM1104555; chebi:58339), C10H11N5O13P2S, charge -4, SMILES NC1=NC=NC2=C1N=CN2[C@@H]1O[C@H](COP(=O)([O-])OS(=O)(=O)[O-])[C@@H](OP(=O)([O-])[O-])[C@H]1O
- menaquinol-8 (MNXM1368770; chebi:61684), C51H74O2, charge 0, SMILES CC(C)=CCC/C(C)=C/CC/C(C)=C/CC/C(C)=C/CC/C(C)=C/CC/C(C)=C/CC/C(C)=C/CC/C(C)=C/CC1=C(C)C(O)=C2C=CC=CC2=C1O

The same reaction in each source database:
- VMH APSRmq: Phosphoadenosine phosphosulfate + Menaquinol 8 => 2 h + adenosine 3,5-bismonophosphate(4-) + Sulfite + Menaquinone 8
